Simulations of color evolution using an anthocyanin pathway model
Structure and contingency determine mutational hotspots for flower color evolution. Lucas C. Wheeler, et al. Evol Lett. 2021 Feb;5(1):61-74. PMC7857289, F1

Simulations of color evolution using an anthocyanin pathway model. (A) The anthocyanin pathway, a portion of the larger flavonoid biosynthetic pathway (Winkel‐Shirley ), is shown with substrates at nodes and enzymes along arrows. Flux moves from PCoA at the top down through the branches of the pathway, terminating in the three types of pigments (pelargonidin (pel), cyanidin (cya), and delphinidin (del)), as well as the three flavonols kaempferol (kam), quercetin (que), and myricetin (myr). B) The simulations began with a naive state (all pathway parameters equal; see text) and moved first to blue (90% delphinidin), then to purple (90% cyanidin), and finally to red (90% pelargonidin). Substrates include: PCoA (P‐Coumaroyl‐CoA), cha (chalcone), nar (naringenin), DHK (dihydrokaempferol), DHQ (dihydroquercetin), DHM (dihydromyricetin), LCD (leucopelargonidin), LCC (leucocyanidin), LCD (leucodelphinidin). Enzyme abbreviations are: CHS (chalcone synthase), CHI (chalcone isomerase), F3H (flavanone‐3‐hydroxylase), F3'H (flavonol‐3'‐hydroxylase), F3'5'H (flavonoid‐3'5'‐hydroxylase), DFR (dihyroflavonol‐4‐reductase), FLS (flavonol synthase), ANS (anthocyanidin synthase).
